Current model for the regulatory network of SPI1 gene expression
Signal Pathway in Salt-Activated Expression of the Salmonella Pathogenicity Island 1 Type III Secretion System in Salmonella enterica Serovar Typhimurium  . Hideaki Mizusaki, et al. J Bacteriol. 2008 Jul;190(13):4624-4631. PMC2446791, F1

Current model for the regulatory network of SPI1 gene expression. Boxes indicate two-component systems, ellipses indicate modulation proteins, italics indicate regulatory genes, solid arrows indicate direct influence, dashed arrows indicate indirect influence, and lines with a stop indicate repression.
